Protein: YPK2
Species: Saccharomyces cerevisiae S288C
Database: Gene Ontology annotations (SGD)
Regulator gene: S000004710, putative protein kinase YPK2

Targets (1):
- MYO5 (S000004715), myosin 5: target of protein serine/threonine kinase activity, direct assay, PMID 16478726; target of protein serine/threonine kinase activity, mutant phenotype, PMID 16478726
